4 reactions in ModelSEED biochemistry, ordered through shared intermediates.

1. D-threitol:NADP+ oxidoreductase (rxn14150): NADP + D-Threitol <=> NADPH + H+ + D-Erythrulose. EC 1.1.1.162; dG'0 6.2 +/- 0.4 kcal/mol (eQuilibrator)
2. unnamed reaction (rxn40933): ATP + D-Erythrulose <=> ADP + H+ + D-Erythrulose 4-phosphate. EC 2.7.1.210; dG'0 -3.6 +/- 1.5 kcal/mol (dGPredictor)
3. unnamed reaction (rxn45643): D-Erythrulose 4-phosphate <=> D-Erythrose4-phosphate. EC 5.3.1.34; dG'0 1.2 +/- 0.5 kcal/mol (eQuilibrator)
4. unnamed reaction (rxn42237): NAD + D-Threitol <=> NADH + H+ + D-Erythrulose. EC 1.1.1.403; dG'0 6.2 +/- 0.4 kcal/mol (eQuilibrator)

These steps belong to the MetaCyc pathway D-threitol degradation.
Classes: Sugar Alcohol Degradation; Sugar Derivative Degradation; Secondary Metabolite Degradation; Degradation/Utilization/Assimilation